Type: protein
Organism: Homo sapiens

Targets:
[this protein] up-regulates ECM_disassembly (phenotype) (indirect). PMID 17318226
[this protein] down-regulates ECM (stimulus) (indirect). PMID 17318226
[this protein] destabilizes HAPLN1 by cleavage at His31, Leu40. PMID 7694569

Regulator: MMP10
Identifier: P09238
Protein name: Stromelysin-2